Reaction: 4-(2-Amino-5-hydroxyphenyl)-2,4-dioxobutanoate <-> H2O + 6-Hydroxykynurenate (SABIO-RK)